SOCS2: innate immunity interactions
Curated in InnateDB. Organism: Homo sapiens.

GHR physically interacts with SOCS2 (physical interaction). gst pull down, PMID 12135564; competition binding, PMID 12135564; enzymatic study, PMID 21980433; pull down, PMID 10585430; pull down, PMID 12135564
H2AFY interacts with SOCS2 (physical association; SOCS2 dna). chromatin immunoprecipitation assay, epithelial cell, breast adenocarcinoma cell line, PMID 24752897
PELP1 interacts with SOCS2 (physical association; SOCS2 dna). chromatin immunoprecipitation assay, epithelial cell, breast adenocarcinoma cell line, PMID 24752897
SOCS2 physically interacts with SOCS3 (physical interaction). his pull down, kidney cell line, PMID 16199887
SOCS2 physically interacts with Socs3 (physical interaction; Socs3 dna). anti tag coimmunoprecipitation, pro-B cell, peripheral blood, PMID 16199887